Data on one enzyme class from the literature (BRENDA)
Reaction: a [(3S)-4-alkanoyl-5-oxooxolan-3-yl]methyl phosphate + NADP+ = a (4-alkanoyl-5-oxo-2,5-dihydrofuran-3-yl)methyl phosphate + NADPH + H+

Substrates and products:
- no activity with NADH; Streptomyces griseus [Kato 2007]
- [4-(6-methylheptanoyl)-5-oxo-2,5-dihydrofuran-3-yl]methyl phosphate + NADPH + H+ -> [(3S)-4-(6-methylheptanoyl)-5-oxooxolan-3-yl]methyl phosphate + NADP+; Streptomyces griseus [Kato 2007]

Cofactors:
- NADPH; Streptomyces griseus [Kato 2007]

Subunits:
- x * 32000, SDS-PAGE; Streptomyces griseus [Kato 2007]

Enzyme: EC 1.3.1.113: (4-alkanoyl-5-oxo-2,5-dihydrofuran-3-yl)methyl phosphate reductase.
Class: Oxidoreductases > Acting on the CH-CH group of donors > With NAD+ or NADP+ as acceptor
Synonyms: bprA, butenolide phosphate reductase, scbB
MetaCyc pathways: A-factor gamma-butyrolactone biosynthesis; IM-2 type gamma-butyrolactones biosynthesis
Protein:
- Streptomyces griseus [Kato 2007]
Names used:
- bprA; Streptomyces griseus [Kato 2007]
- butenolide phosphate reductase; Streptomyces griseus [Kato 2007]

References:
[Kato 2007] Kato, J.; Funa, N.; Watanabe, H.; Ohnishi, Y.; Horinouchi, S. Biosynthesis of gamma-butyrolactone autoregulators that switch on secondary metabolism and morphological development in Streptomyces (2007), Proc. Natl. Acad. Sci. USA, 104, 2378-2383 .